# ibrutinib
Type: chemical
Organism: Homo sapiens
Identifier: CHEBI:76612

Targets:
1. ibrutinib (chemical) down-regulates BTK by chemical inhibition. Other